Organism: Homo sapiens

Steps in order:

1. Cleavage of F12 variant by factor IIa
F12 variant [plasma membrane] => F12 variant (20-328) [extracellular region] + F12 variant (329-615) [extracellular region]
Catalysed by: FIIa [extracellular region], serine-type endopeptidase activity (EC 3.4.21.-)
The plasma protein factor XII (FXII, F12 or Hageman factor) is a serine protease that is mainly produced in the liver and circulates in plasma (40 μg/mL) as a single chain zymogen. Following contact with anionic surfaces such as extracellular RNA, endotoxin, neutrophil extracellular traps (NETs), polyphosphates released from activated platelets, collagen exposed on injured endothelium, heparin secreted from mast cells, and phosphatidylserine on apoptotic cells, FXII undergoes autoactivation to FXIIa (F12a) via proteolysis of the peptide bond R372-V373 in FXII zymogen (Renné T et al. 2012; Müller F et al. 2009; Oschatz C et al. 2011; Ivanov I et al. 2017; Mailer RKW et al. 2019). Active protease FXIIa is composed of a heavy (20-372) chain and a light (373-615) chain. The light chain harbors the enzymatic protease domain and is linked to the heavy chain by a single disulfide bridge. FXIIa then cleaves plasma prekallikrein to kallikrein, which in turn reciprocally activates additional molecules of FXII and amplifies FXIIa generation (Renné T et al. 2012). Kallikrein also cleaves high-molecular-weight kininogen (HK), releasing the vasoactive peptide bradykinin (BK) (Renné T et al. 2012). BK binds to kinin receptors (B2 and B1 receptors) and triggers inflammation (Leeb-Lundberg LM et al. 2005). The contact system is controlled mainly by C1 inhibitor (C1-Inh or SERPING1) that inhibits both FXIIa and kallikrein.
Hereditary angioedema (HAE) is a rare life-threatening inherited edema disorder that is characterized by recurrent episodes of acute swelling involving the skin or the oropharyngeal, laryngeal, or gastrointestinal mucosa (Zuraw BL & Christiansen SC 2016; de Maat S et al. 2018; Magerl M et al. 2017). Increased vascular permeability in HAE is due to excessive formation of the proinflammatory peptide hormone bradykinin (BK) (Joseph K et al. 2008). Elevated plasma levels of BK are consistently found during acute swelling attacks in HAE patients (Schapira M et al. 1983; Cugno M et al. 2003). Angioedema initiated by bradykinin is usually associated with SERPING1 (С1-Inh) deficiency (HAE type I and HAE type II) (Kaplan AP & Joseph K 2014, 2016; Levi M et al. 2018). More rarely, HAE occurs in individuals with normal SERPING1 activity, and has been linked to mutations in other proteins, including FXII, plasminogen, and angiopoietin (Magerl M et al. 2017; Zuraw BL 2018; Ivanov I et al. 2019). Using genome-wide linkage analyses, HAE type III was shown to be associated with single missense mutations (c.1032C>A or c.1032C>G) in the F12 gene (Dewald G & Bork K 2006; Cichon S et al. 2006). Both point mutations translate into amino acid substitution of threonine 328 by either a lysine or an arginine residue (T328K or T328R). FXII-linked HAE is an autosomal dominant inherited disorder, and a mixture of wild type and T328-mutated FXII circulates in plasma of patients with HAE type III (Cichon S et al. 2006). An FXII-neutralizing antibody attenuated pathological BK formation in the plasma of patients with HAE type III and blunted edema in a genetically altered, humanized mouse model of HAE type III (Björkqvist J et al. 2015). Moreover, FXII T328K or T328R variants change protein O-linked glycosylation and introduce a new site that is sensitive to enzymatic cleavage by fibrinolytic and coagulation proteases such as plasmin, thrombin or FXIa (Björkqvist J et al. 2015; de Maat S et al. 2016; Ivanov I et al. 2019). FXII T328K or T328R variants are cleaved after residue 328 by proteases, removing the protein’s noncatalytic heavy chain (HC) region. Further, truncation of the pathological FXII T328K by plasmin was found to expose R372 for subsequent cleavage by plasma kallikrein in solution (de Maat S et al. 2016, 2019). The intrinsic capacity of the truncated form of FXII (329-615) variant to convert PK to kallikrein is greater than that of activated FXIIa leading to more kallikrein generated early during reciprocal activation (Ivanov I et al. 2019). Second, the truncated form of FXII (329-615) is a better kallikrein substrate than is FXII (Ivanov I et al. 2019). SERPING1 (C1-Inh), the major inhibitor of FXIIa, binds similarly to wild type (WT) and mutated FXIIa (Björkqvist J et al. 2015). However, the accelerated kallikrein/FXII activation in HAE patients carrying FXII variants appears to overwhelm the regulatory function of SERPING1 at normal plasma levels leading to uncontrolled bradykinin formation in a surface-independent manner (de Maat S et al. 2016; Ivanov I et al. 2019).
The Reactome event describes a truncation of FXII variants after the residue 328 catalyzed by activated thrombin.
Where:
  F12 variant = any of F12 T328K, F12 T328R
  F12 variant (20-328) = any of F12 T328K(20-328), F12 T328R(20-328)
  F12 variant (329-615) = any of F12 T328K (329-615), F12 T328R (329-615)
  FIIa = complex of 6 Ca2+, F2(364-622), F2(315-363)
PMID: 27130860, 16638441, 6601240, 17186468, 28069606, 12639808, 28687110, 24388213, 15734727, 20005807, 27459852, 30591525, 18814451, 22993391, 26193639, 30394658, 29920929, 31106204, 21349432, 30656274
Followed by: step 2

2. Cleavage of FXII variant by KLKB1
F12 variant (329-615) => F12 variant (373-615)
Compartment: extracellular region
Catalysed by: Plasma kallikrein, serine-type endopeptidase activity (EC 3.4.21.-)
In healthy individuals, cleavage of a single peptide bond converts factor XII (FXII, F12, Hageman factor) to activated FXII (FXIIa) (Fujikawa and McMullen 1983; McMullen and Fujikawa 1985). FXII undergoes autoactivation to FXIIa either by endogenous activator (nucleic acids RNA/DNA, neutrophil extracellular traps (NETs), polyphosphate and heparin) or artificial surfaces. FXIIa then activates four different pathways: 1) The inflammation kallikrein-kinin pathway by converting plasma pre-kallikrein (PK) into active plasma kallikrein, which cleaves both FXII into FXIIa and high molecular weight kininogen (HK) to bradykinin (BK). The latter binds to kinin receptors (B2 and B1 receptors) and triggers inflammation. 2) The complement system by activation of the C1qrs complex subunits C1r and C1s leading formation of the membrane attack complex by the classical complement pathway. 3) The fibrinolytic system by activation of pro-urokinase into urokinase that in turn cleaves plasminogen into plasmin, an enzyme that degrades fibrin clots. 4) The intrinsic coagulation pathway by FXI activation into FXIa leading to thrombin activation and fibrin generation. The contact system is controlled mainly by C1 inhibitor (C1-Inh or SERPING1) that inhibits both FXIIa and kallikrein.
Patients with hereditary angioedema (HAE) experience episodes of soft tissue swelling as a consequence of unregulated kallikrein activity or increased prekallikrein activation. Angioedema initiated by bradykinin is usually associated with SERPING1 deficiency. More rarely, HAE occurs in individuals with normal SERPING1 activity, and has been linked to mutations in other proteins, including FXII, plasminogen, and angiopoietin (Magerl M et al. 2017; Zuraw BL 2018; Ivanov I et al. 2019). The substitution of threonine 328 by either a lysine or an arginine residue (T328K or T328R) in the FXII proline-rich region have been identified in several families with HAE and normal SEPING1. FXII T328K or T328R variants change protein glycosylation and introduce a new site that is sensitive to enzymatic cleavage by fibrinolytic and coagulation proteases such as plasmin, thrombin or FXIa (de Maat S et al. 2016; Ivanov I et al. 2019). FXII T328K or T328R variants are cleaved after residue 328 by proteases, removing the protein’s noncatalytic heavy chain (HC) region. Truncation of the pathological FXII T309K by plasmin exposes R372 for subsequent cleavage by plasma kallikrein in solution (de Maat S et al. 2016, 2019). The intrinsic capacity of the truncated form of FXII (329-615) to convert PK to kallikrein is greater than that of activated FXII leading to more kallikrein generated early during reciprocal activation (Ivanov I et al. 2019). Second, the truncated form of FXII (329-615) is a better kallikrein substrate than is FXII (Ivanov I et al. 2019). Further, the accelerated PK/FXII activation in HAE patients carrying FXII variants appears to overwhelm the regulatory function of SERPING1 at normal plasma levels leading to uncontrolled bradykinin formation in a surface-independent manner (de Maat S et al. 2016; Ivanov I et al. 2019).
Where:
  F12 variant (373-615) = any of F12 T328K (373-615), F12 T328R (373-615)
  Plasma kallikrein = complex of KLKB1(20-390), KLKB1(391-638)
PMID: 30591525, 27130860, 30394658, 6604055
Follows, from another pathway: kallikrein:kininogen:cell surface receptor -> kallikrein + cleaved kininogen:cell surface receptor + bradykinin

Genes (3): F12, F2, KLKB1

These steps make up the pathway: Defective factor XII causes hereditary angioedema
Reactome R-HSA-9657688

Parent pathway: Defects of contact activation system and kallikrein-kinin system

Hereditary angioedema (HAE) is a rare life-threatening inherited edema disorder that is characterized by recurrent episodes of localized edema of the skin or of the mucosa of the gastrointestinal tract or upper airway. The edema formation in patients with HAE is primarily caused by a transient increased bradykinin release from high molecular weight kininogen (HK) due to uncontrolled activation of the coagulation factor XII (FXII)-dependent kallikrein kinin system (KKS) (Bossi F et al. 2009; Kaplan AP 2010; Suffritti C et al. 2014: Zuraw BL & Christiansen SC 2016). Angioedema initiated by bradykinin is usually associated with SERPING1 (C1-INH) deficiency. SERPING1 is the major regulator of the contact system. More rarely, HAE occurs in individuals with normal SERPING1 activity, and has been linked to mutations in other proteins, including FXII, plasminogen, and angiopoietin (Magerl M et al. 2017; Zuraw BL 2018; Ivanov I et al. 2019). Substitution of threonine 328 by either a lysine or an arginine residue (T328K or T328R) in the FXII proline-rich region has been identified in several families with HAE and normal SERPING1. FXII T328K or T328R variants change protein glycosylation and introduce a new site that is sensitive to enzymatic cleavage by fibrinolytic and coagulation proteases such as plasmin, thrombin, or FXIa (de Maat S et al. 2016; Ivanov I et al. 2019). The intrinsic capacity of the truncated form of FXII (329-615) (also known as δFXII) to convert prekallikrein to kallikrein is greater than that of FXII leading to more kallikrein generated early during reciprocal activation (Ivanov I et al. 2019). Second, FXII (329-615) is a better kallikrein substrate than is FXII. The accelerated kallikrein/FXII activation with truncated FXII (329-615) appears to overwhelm the regulatory function of SERPING1 at normal plasma levels leading to uncontrolled bradykinin formation (de Maat S et al. 2016; Ivanov I et al. 2019). Binding of the proinflammatory peptide hormone bradykinin to the bradykinin B2 receptor (B2R) activates various proinflammatory signaling pathways that increase vascular permeability and fluid efflux. An excessive formation of bradykinin due to uncontrolled activation of FXII-dependent KKS causes increased vascular permeability at the level of the postcapillary venule and results in HAE (Zuraw BL & Christiansen SC 2016; de Maat S et al. 2016; Ivanov I et al. 2019).
PMID: 30591525, 24552232, 29410040, 27130860, 28687110, 20580091, 19796797, 27459852